RHEA:68580: L-kynurenine(out) + ATP + H2O = L-kynurenine(in) + ADP + phosphate + H(+)

Left side:
- L-kynurenine [L-kynurenine zwitterion] (outside): CHEBI:57959; formula C10H12N2O3, charge 0; SMILES Nc1ccccc1C(=O)C[C@H]([NH3+])C(=O)[O-]
- ATP [ATP(4−)]: CHEBI:30616; formula C10H12N5O13P3, charge -4; SMILES Nc1ncnc2c1ncn2[C@@H]1O[C@H](COP(=O)([O-])OP(=O)([O-])OP(=O)([O-])[O-])[C@@H](O)[C@H]1O
- H2O [water]: CHEBI:15377; formula H2O, charge 0; SMILES O
Right side:
- L-kynurenine [L-kynurenine zwitterion] (inside): CHEBI:57959; formula C10H12N2O3, charge 0; SMILES Nc1ccccc1C(=O)C[C@H]([NH3+])C(=O)[O-]
- ADP [ADP(3−)]: CHEBI:456216; formula C10H12N5O10P2, charge -3; SMILES Nc1ncnc2c1ncn2[C@@H]1O[C@H](COP(=O)([O-])OP(=O)([O-])[O-])[C@@H](O)[C@H]1O
- phosphate [hydrogenphosphate]: CHEBI:43474; formula HO4P, charge -2; SMILES O=P([O-])([O-])O
- H(+) [hydron]: CHEBI:15378; formula H, charge 1; SMILES [H+]
Reaction SMILES (left to right): NC1=CC=CC=C1C(=O)C[C@H]([NH3+])C(=O)[O-].NC1=NC=NC2=C1N=CN2[C@@H]1O[C@H](COP(=O)([O-])OP(=O)([O-])OP(=O)([O-])[O-])[C@@H](O)[C@H]1O.[H]O[H]>>NC1=CC=CC=C1C(=O)C[C@H]([NH3+])C(=O)[O-].NC1=NC=NC2=C1N=CN2[C@@H]1O[C@H](COP(=O)([O-])OP(=O)([O-])[O-])[C@@H](O)[C@H]1O.O=P([O-])([O-])O.[H+]
Status: approved, transport across a membrane, chemically balanced.

Enzymes curated in Swiss-Prot (2 proteins, 1 organisms):
- Drosophila melanogaster (Fruit fly): w, Protein white (P10090; curator inference; PMID:33820991, PMID:812484); st, Protein scarlet (P45843; experimental; PMID:33820991, PMID:812484)

Literature: PMID:6788034, PMID:812484
